Reaction: (R)-3,3',5,5'-Tetramethoxy-benzoin (MNXM1137435) = 2 3,5-Dimethoxybenzaldehyde (MNXM741806)
Not balanced or not checked.
Compounds:
- (R)-3,3',5,5'-Tetramethoxy-benzoin (MNXM1137435; sabiorkM:32051)
- 3,5-Dimethoxybenzaldehyde (MNXM741806; chebi:173755), C9H10O3, charge 0, SMILES COC1=CC(C=O)=CC(OC)=C1

The same reaction in each source database:
- SABIO-RK: 2 3,5-Dimethoxybenzaldehyde = (R)-3,3',5,5'-Tetramethoxy-benzoin

Names: benzoin aldolase
EC numbers: 4.1.2.38 (benzoin aldolase)
Source identifiers: SABIO-RK 15714
MetaNetX MNXR195104
